9-OH-18:2-10t,12c (cpd23979) in ModelSEED biochemistry

formula C18H31O3, charge -1, mass 296.0; SMILES CCCCC/C=C\C=C\C(O)CCCCCCCC(=O)[O-]; InChIKey NPDSHTNEKLQQIJ-ZJHFMPGASA-M

Synonyms: (+/-)9-HODE; (10E,12Z)-9-hydroxyoctadeca-10,12-dienoate; (10E,12Z)-9-hydroxyoctadecadienoate; 9-HODE; 9-hydroperoxy-trienoate; 9-hydroperoxy-trienoic acid; 9-hydroxy-(10E,12Z)-octadecadienoate

MetaCyc 9-HODE, CPD-13649; ChEBI 133820

Formed in:
- O2 + 2 H+ + Linoleate + Donor-H2 <=> H2O + 9-OH-18:2-10t,12c + Sulfur-Acceptors (rxn53030)
- H2O + 1'-[1-acyl-2-(9-hydroxy-(10E,12Z)-octadecadienoyl)-sn-glycero-3-phospho]-3'-[1,2-diacyl-sn-glycero-3-phospho]-glycerol <=> H+ + 9-OH-18:2-10t,12c + 1'-[1,2-diacyl-sn-glycero-3-phospho],3'-[1-acyl-sn-glycero-3-phospho]-glycerol (rxn56277)